Organism: Homo sapiens

Receptors in cell-cell communication lists:
- LEPR (Leptin receptor): listed by Baccin 2019 (via LIANA), CellCall (via LIANA), CellChatDB (via LIANA), CellChatDB v2, CellPhoneDB (via LIANA), CellPhoneDB v5, CellTalkDB, Cellinker (via LIANA), ConnectomeDB2025, HPMR (via LIANA), ICELLNET (via LIANA), ICELLNET v2, Kirouac 2010 (via LIANA), LIANA consensus, LRdb, NicheNet v1, NicheNet v2, OmniPath ligrecextra, Pavlicev 2017, Qiao 2014, Ramilowski 2015, connectomeDB2020, iTALK; [this ligand] signalling; secreted signaling; KEGG: hsa04080; ligand-receptor; Cytokine: type 1; secreted ligand; literature supported; stimulation; PMID 9463481, 8608603, 37002197, 9207021, 9218470, 22405007, 9786864, 12226096, 33961781, 36959263, 23331499
- LRP2 (Low-density lipoprotein receptor-related protein 2): listed by CellTalkDB, ConnectomeDB2025, LIANA consensus, LRdb, NicheNet v2, OmniPath ligrecextra, Ramilowski 2015, iTALK; inferred from the human pair; putative; PMID 32196115, 15131016
- ISLR2 (Immunoglobulin superfamily containing leucine-rich repeat protein 2): listed by Cellinker (via LIANA), ICELLNET v2, LIANA consensus, NicheNet v2; Growth factor: Insulin family; PMID 32822567
- CD33 (Myeloid cell surface antigen CD33): listed by NicheNet v1, Qiao 2014; predicted

Ligand: LEP
Protein name: Leptin